Olfr566 (MGI:MGI:3030400)
GO-CAM causal activity model. Organism: Mus musculus.

Annotated activities:
- Or51f1 acts causally upstream of or within G protein-coupled receptor signaling pathway [sequence alignment: PMID 14611657]
- Or51f1 acts causally upstream of or within sensory perception of smell [sequence alignment: PMID 14611657]
- Or51f1 has olfactory receptor activity [sequence alignment: PMID 14611657]
Other statements:
- Or51f1 (located in membrane) [sequence alignment: PMID 14611657]